MIR3173 (Homo sapiens): relations recorded in Comparative Toxicogenomics Database

MIR3173 is affected by sodium fluoride [PMID 26339601].